Vitamins and Cofactor Biosynthesis in Streptomyces albus J1074
Subsystem of Salb-GEM, a genome-scale metabolic model of Streptomyces albus J1074. It holds 10 reactions and 6 genes.
The model file names no subsystems; reactions are grouped by the subsystem or pathway that their identifiers have in BiGG, VMH, KEGG or MetaCyc, so a group may be only a fragment of its pathway.

1. adenosylcobinamide-phosphate synthase (ADCPS1), EC 6.3.1.10
   adenosyl-cobyric acid + 1-Aminopropan-2-ol + ATP → Adenosyl cobinamide + ADP + H+ + Phosphate  (cytoplasm)
   Genes: XNR_4973
   Note: Included by getModelFromHomology

2. adenosylcobinamide-phosphate synthase (ADCPS2), EC 6.3.1.10
   adenosyl-cobyric acid + D-1-Aminopropan-2-ol O-phosphate + ATP → Adenosyl cobinamide phosphate + ADP + H+ + Phosphate  (cytoplasm)
   Genes: XNR_4973
   Note: Included by getModelFromHomology

3. cobalt-precorrin-8X methylmutase (CPC8MM), EC 5.4.99.60
   cobalt-precorrin 8 ⇌ Cobyrinic acid  (cytoplasm)
   Genes: XNR_4669
   Note: Included by getModelFromHomology

4. Cob(II)yrinate a,c-diamide synthase (glutamine-hydrolysing) (CYRDAS), EC 6.3.5.11
   2 ATP + Cobyrinic acid + 2 L-Glutamine + H2O → 2 ADP + Cob(II)yrinate a,c diamide + 2 L-Glutamate + H+ + Diphosphate  (cytoplasm)
   Genes: XNR_4969
   Note: Included by getModelFromHomology

5. cob(II)yrinic acid a,c-diamide reductase (CYRDAR)
   2 Cob(II)yrinate a,c diamide + Nicotinamide adenine dinucleotide - reduced → 2 Cob(I)yrinate a,c diamide + H+ + Nicotinamide adenine dinucleotide  (cytoplasm)
   Note: Included from gap-filling with RAVEN

6. 1,4-dihydroxy-6-naphthoate synthase (DHNAS)
   Cyclic de-hypoxanthine futalosine → 1,4-Dihydroxy-6-naphthoate + D-Glyceraldehyde  (cytoplasm)
   Genes: XNR_2325
   Note: Included by getModelFromHomology

7. futalosine hydrolase (FUTH), EC 3.2.2.26
   futalosine + H2O → de-Hypoxanthine futalosine + Hypoxanthine  (cytoplasm)
   Genes: XNR_2324
   Note: Included by getModelFromHomology

8. hydroxymethylpyrimidine kinase (CTP) (HMPK2), EC 2.7.1.49
   4-Amino-5-hydroxymethyl-2-methylpyrimidine + CTP → 4-Amino-2-methyl-5-phosphomethylpyrimidine + CDP + H+  (cytoplasm)
   Genes: XNR_1243
   Note: Included by getModelFromHomology

9. hydroxymethylpyrimidine kinase (UTP) (HMPK3), EC 2.7.1.49
   4-Amino-5-hydroxymethyl-2-methylpyrimidine + UTP → 4-Amino-2-methyl-5-phosphomethylpyrimidine + H+ + UDP  (cytoplasm)
   Genes: XNR_1243
   Note: Included by getModelFromHomology

10. hydroxymethylpyrimidine kinase (GTP) (HMPK4), EC 2.7.1.49
   4-Amino-5-hydroxymethyl-2-methylpyrimidine + GTP → 4-Amino-2-methyl-5-phosphomethylpyrimidine + GDP + H+  (cytoplasm)
   Genes: XNR_1243
   Note: Included by getModelFromHomology

Genes: XNR_4973, XNR_4669, XNR_4969, XNR_2325, XNR_2324, XNR_1243